Ortholog: G protein-coupled receptor family C group 5 member D
KEGG ortholog K04621
Symbol: GPRC5D

[Functional classification]
- KEGG Orthology (KO) > Brite Hierarchies > Protein families: signaling and cellular processes > G protein-coupled receptors
- G protein-coupled receptors > Metabotropic glutamate receptor family > Orphan GPRC5

[Genes in model organisms]
- Homo sapiens (human): GPRC5D
- Mus musculus (house mouse): Gprc5d
- Rattus norvegicus (rat): Gprc5d

[References]
- Brauner-Osborne H et al. Cloning and characterization of a human orphan family C G-protein coupled receptor GPRC5D. Biochim Biophys Acta 1518:237-48 (2001) doi:10.1016/S0167-4781(01)00197-X
